Caption: Carvacrol biosynthetic pathways via the mevalonate pathway.
Paper: Therapeutic application of carvacrol: A comprehensive review. Muhammad Imran, et al. Food Sci Nutr. 2022 Nov;10(11):3544-3561. PMC9632228, F1
Pathway figure: Therapeutic application of carvacrol: A comprehensive review
